Organism: Malacoplasma penetrans (strain HF-2) (Mycoplasma penetrans)

Sub-pathway: carbamoyl phosphate from L-arginine
Step 2 of 2: Ornithine carbamoyltransferase, catabolic, gene arcB (MYPE6090), UniProt Q8EVF5, EC 2.1.3.3
  carbamoyl phosphate + L-ornithine = L-citrulline + phosphate + H(+) [RHEA:19513]
  Location: Cytoplasm
  Function: nvolved in the catabolism of arginine. Catalyzes the phosphorolysis of citrulline, the reverse reaction of the biosynthetic one, yielding ornithine and carbamoyl phosphate which serve to generate ATP from ADP.
  Evidence for the pathway: by sequence model

Pathway: L-arginine degradation via ADI pathway (amino-acid degradation) in Malacoplasma penetrans (strain HF-2) (Mycoplasma penetrans).
